Data on one enzyme class from the literature (BRENDA) (part 1 of 10)
Reaction: a 2'-deoxyribonucleoside 5'-triphosphate + DNAn = diphosphate + DNAn+1
Natural substrates and products in Human immunodeficiency virus 1: can use both RNA and DNA as a template for DNA synthesis and can cleave RNA within an RNA/DNA hybrid (RNase H activity) [Basu 2008]; uses the cellular tRNALys,3 molecule as primer [Abbink 2008]; deoxynucleoside triphosphate + DNAn -> diphosphate + DNAn+1 [Esposito 2011, Konishi 2013, Kim 2012, Kennedy 2010, Kennedy-Smith 2010, Xu 2010]; the viral DNA polymerase activity can be both RNA and DNA dependent, see also EC 2.7.7.7 [Esposito 2011]; dATP + DNAn -> diphosphate + DNAn+1 [Kim 2012, Kennedy 2010]; dCTP + DNAn -> diphosphate + DNAn+1 [Kennedy 2010]; dGTP + DNAn -> diphosphate + DNAn+1 [Kennedy 2010]; ribonucleoside triphosphate are efficiently incorporated into DNA in the macrophage but not in the T cell environment, detailed overview. HIV-1 RT initiates both (-)- and (+)-proviral DNA synthesis using RNA primers (e.g. tRNA3Lys and polypurine tract RNA primer) containing 3'-end ribonucleoside monophosphates during viral replication [Kennedy 2010]; dATP + DNAn -> diphosphate + DNAn+1 (RNA-dependent DNA synthesis) [Herman 2012]; deoxynucleoside triphosphate + DNAn -> diphosphate + DNAn+1 (RNA-dependent DNA synthesis) [Herman 2012]; dGTP + DNAn -> diphosphate + DNAn+1 (RNA-dependent DNA synthesis) [Herman 2012]; the enzyme performs DNA-dependent DNA synthesis and RNA-dependent DNA synthesis, see also EC 2.7.7.7 [Herman 2012]; a 2'-deoxyribonucleoside 5'-triphosphate + DNAn -> diphosphate + DNAn+1 [Wang 2020]
Substrates and products in Human immunodeficiency virus 1: deoxynucleoside triphosphate + DNAn -> diphosphate + DNAn+1 [Bebenek 1993, Harada 1998, Quinones-Mateu 1997, Arion 1996, Kerr 1997, Lebedeva 2005, Choi 2004, Matamoros 2005, Arora 2008, Affandi 2008, Aquino-Garcia 2008, Artan 2008, Boojamra 2008, Antunes 2008, Anderson 2008a, Behrens 2008, Borras-Blasco 2008, Almerico 2008, Baldanti 2008, Anderson 2008b, Bauman 2008, Basu 2008, Abbink 2008, Oz-Gleenberg 2012]; dTTP + poly(rA)/(dT)18 -> ? [Quinones-Mateu 1997, Choi 2004]; deoxynucleoside triphosphate + DNAn -> diphosphate + DNAn+1 (with RNA-directed DNA synthesis, the rate-limiting step occurs after the phosphodiester bond formation while with DNA template it occurs at the dNTP binding step) [Kaushik 1997]; deoxynucleoside triphosphate + DNAn mechenism; products: diphosphate + DNAn+1 [Ignatov 2005]; deoxynucleoside triphosphate + DNAn -> diphosphate + DNAn+1 (bis-(2'-deoxynucleoside)5,5'-tetraphosphates and bis-(2'-deoxynucleoside)5',5'-triphosphates are effective substrates for DNA elongation) [Victorova 1999]; bis-(2'-deoxynucleoside)5,5'-tetraphosphates and bis-(2'-deoxynucleoside)5',5'-triphosphates are effective substrates for DNA elongation [Victorova 1999]; dCTP + DNAn -> diphosphate + DNAn+1 [Choi 2004, Klarmann 2007]; thymidine-5'-O-1-thiotriphosphate + DNAn -> diphosphate + DNAn+1 (enzyme exhibits a strong preference to incorporate Sp-TTP alphaS isomer over Rp-TTP alphaS isomer in the presence of Mg2+. This stereoselective preference is decreased when Mg2+ is replaced with Mn2+ and Co2+. The enzyme exhibited no phosphorothioate elemental effects for the incorporation of Sp-TTP alphaS, but large elemental effects were calculated for Rp-TTP alphaS for each of the metals tested) [Radzio 2005]; deoxynucleoside triphosphate + DNAn -> diphosphate + DNAn+1 (reverse transcriptase has RNA-dependent and DNA-dependent DNA polymerase activity) [El Safadi 2007]; (-)-beta-2',3'-dideoxy-3'-thiacytidine triphosphate + 2-naphthyl-Tyr115 of p66 reverse transcriptase -> ? [Klarmann 2007]; (-)-beta-2',3'-dideoxy-3'-thiacytidine triphosphate + aminomethyl-Phe115 of p66 reverse transcriptase -> ? [Klarmann 2007]; (-)-beta-2',3'-dideoxy-3'-thiacytidine triphosphate + DNAn -> diphosphate + ? [Klarmann 2007]; (-)-beta-2',3'-dideoxy-3'-thiacytidine triphosphate + Tyr115 of p66 reverse transcriptase -> ? [Klarmann 2007]; 2',3'-dideoxy-CTP + DNAn -> diphosphate + DNAn+1 [Klarmann 2007]; deoxynucleoside triphosphate + DNAn -> diphosphate + DNAn+1 (poly(rA)n¥oligo(dT)12-18) [Herschhorn 2007]
Substrates and products in Human immunodeficiency virus 1: dTTP + DNAn -> diphosphate + DNAn+1 (incorporation of dTTP into poly(rA)-p(dT)15) [Konishi 2013]; HIV-1 RT has high substrate affinity and low susceptibility to formamide, and low fidelity. Extremely high fidelity is not required for detection of a target RNA in RT-polymerase chain reaction and RNA-specific amplification, and an isothermal reaction that is widely used in clinical diagnosis, in which RT synthesizes promoter-bearing double-stranded DNA with the help of its RNase H activity [Konishi 2013]; ((1s,3s)-3-(7-amino-2H-2,3,5,6-tetraazabenzo[cd]azulen-2-yl)cyclobutyl)methyl tetrahydrogen triphosphate + DNAn -> diphosphate + DNAn+1 [Kim 2012]; 2'-fluoro-N-cyclobutyladenosine triphosphate + DNAn -> diphosphate + DNAn+1 [Kim 2012]; N-cyclobutyladenosine analogues can act as substrates for incorporation by HIV-1 RT and be a potential scaffold for HIV inhibitors, overview [Kim 2012]; N-cyclobutyladenosine triphosphate + DNAn -> diphosphate + DNAn+1 [Kim 2012]; N-cyclobutyladenosine-phosphonyl diphosphate + DNAn -> diphosphate + DNAn+1 [Kim 2012]; tenofovir diphosphate + DNAn -> diphosphate + DNAn+1 [Kim 2012]; reverse transcriptases perform template switches when there is a very short (two-nucleotide) complementarity between the 3' ends of the primer (donor) strand and the DNA or RNA template acceptor strands. Combined two-step clamp/DNA polymerase activity, where the initial clamp is followed by DNA synthesis, overview [Oz-Gleenberg 2012]; deoxynucleoside triphosphate + DNAn -> diphosphate + DNAn+1 (Ext-T DNA 23-mer primer annealed to the RNA 40-mer template) [Kennedy 2010]; 3'-azido-2',3'-dideoxy-2,6-diaminopurine-beta-D-ribofuranosyl 5'-triphosphate + DNAn -> diphosphate + ? (incorporation activity of the enzyme with the enzyme inhibitor as A analogue or G analogue) [Herman 2012]; 3'-azido-2',3'-dideoxy-2-amino-6-chloropurine-beta-D-ribofuranosyl 5'-triphosphate + DNAn -> diphosphate + ? (incorporation activity of the enzyme with the enzyme inhibitor as A analogue or G analogue) [Herman 2012]; 3'-azido-2',3'-dideoxy-2-amino-6-methoxypurine-beta-D-ribofuranosyl 5'-triphosphate + DNAn -> diphosphate + ? (incorporation activity of the enzyme with the enzyme inhibitor as A analogue or G analogue) [Herman 2012]; 3'-azido-2',3'-dideoxy-2-amino-6-N-allylaminopurine-beta-D-ribofuranosyl 5'-triphosphate + DNAn -> diphosphate + ? (incorporation activity of the enzyme with the enzyme inhibitor as A analogue or G analogue) [Herman 2012]
Substrates and products in Human immunodeficiency virus 1: 3'-azido-2',3'-dideoxyadenosine triphosphate + DNAn -> diphosphate + DNAn+1 (incorporation activity of the enzyme with the enzyme inhibitor as A analogue or G analogue) [Herman 2012]; dTTP + DNAn -> diphosphate + DNAn+1 [Xu 2010]; recombinant subtype B and C HIV-1 reverse transcriptases show similar enzyme activities and efficiency of tRNA-primed (-) ssDNA synthesis, processivity, fidelity and RNase H activity, as well as susceptibilities to drugs, overview. The enzyme also exhibits RNase H activity, EC 3.1.13.2 [Xu 2010]; recombinant subtype B and C HIV-1 reverse transcriptases show similar enzyme activities and efficiency of tRNA-primed (-) ssDNA synthesis, processivity, fidelity and RNase H activity, as well as susceptibilities to drugs, overview.. The enzyme also exhibits RNase H activity, EC 3.1.13.2 [Xu 2010]; recombinant subtype B and C HIV-1 reverse transcriptases show similar enzyme activities and efficiency of tRNA-primed (-)ssDNA synthesis, processivity, fidelity and RNase H activity, as well as susceptibilities to drugs, overview. The enzyme also exhibits RNase H activity, EC 3.1.13.2 [Xu 2010]; binding affinity Kd of HIV-1 reverse transcriptase for non-canonical rNTPs is 1.4- to 43fold lower, and the rNTP rate of incorporation is 15- to 1551fold slower than for dNTP, suggesting that reverse transcriptase is more selective for incorporation of dNTPs rather than rNTPs. HIV-1 reverse transcriptase selectivity for dNTP versus rNTP is the lowest for ATP [Nguyen 2015]; ((2R,3S,5R)-3-hydroxy-5-(6-(prop-2-yn-1-ylamino)-9H-purin-9-yl)tetrahydrofuran-2-yl)methyl tetrahydrogen triphosphate + DNAn -> diphosphate + DNAn+1 [De Wit 2019]; ((2R,3S,5R)-5-(2-amino-6-(prop-2-yn-1-ylamino)-9H-purin-9-yl)-3-hydroxytetrahydrofuran-2-yl)methyl tetrahydrogen triphosphate -> diphosphate + DNAn+1 [De Wit 2019]; ((2R,3S,5R)-5-(2-amino-6-(prop-2-yn-1-yloxy)-9H-purin-9-yl)-3-hydroxytetrahydrofuran-2-yl)methyl tetrahydrogen triphosphate + DNAn -> diphosphate + DNAn+1 [De Wit 2019]; ((2R,3S,5R)-5-(6-amino-8-(prop-2-yn-1-ylamino)-9H-purin-9-yl)-3-hydroxytetrahydrofuran-2-yl)methyl tetrahydrogen triphosphate + DNAn -> diphosphate + DNAn+1 [De Wit 2019]; dATP + DNAn -> diphosphate + DNAn+1 [De Wit 2019]; a 2'-deoxyribonucleoside 5'-triphosphate + DNAn -> diphosphate + DNAn+1 (exploration of the reaction mechanism of HIV reverse transcriptase with a nucleotide substrate) [Wang 2020]
Metals and ions in Human immunodeficiency virus 1: Mg2+ [Lebedeva 2005]; Mn2+ (substitution of Mg2+ by Mn2+ increases the efficiency of incorporation of dNTP analogs) [Lebedeva 2005]; Co2+ (enzyme exhibits a strong preference to incorporate Sp-TTP alphaS isomer over Rp-TTP alphaS isomer in the presence of Mg2+. This stereoselective preference is decreased when Mg2+ is replaced with Mn2+ and Co2+) [Radzio 2005]; Mg2+ (enzyme exhibits a strong preference to incorporate Sp-TTP alphaS isomer over Rp-TTP alphaS isomer in the presence of Mg2+. This stereoselective preference is decreased when Mg2+ is replaced with Mn2+ and Co2+) [Radzio 2005]; Mn2+ (enzyme exhibits a strong preference to incorporate Sp-TTP alphaS isomer over Rp-TTP alphaS isomer in the presence of Mg2+. This stereoselective preference is decreased when Mg2+ is replaced with Mn2+ and Co2+) [Radzio 2005]; Mg2+ (reverse transcription of poly(rA) in the presence of 3.5 mM ATP, initial velocity smoothly decreases between 3 and 7 mM MgCl2 and sharply drops below 3 mM. Addition of 3.5 mM ATP shifts the optimal MgCl2 concentration from 1 to 3 mM. At low Mg2+ concentration, reverse transcription of a natural template strongly increases despite a dramatically reduced intrinsic polymerase activity under such conditions. Low Mg2+ concentrations affect the RNA stability and indirectly decreased its degradation by the RNase H activity) [Goldschmidt 2006]; Mg2+ (required) [Esposito 2011, Lu 2010, Konishi 2013, Marko 2013, Kennedy-Smith 2010, Herman 2012, Xu 2010]; Mg2+ (two catalytic Mg2+ ions) [Kirmizialtin 2012]; Mn2+ (isolated RNase H domain, very weak activity in presence of Mn2+) [Permanasari 2015]
Activators (+) in Human immunodeficiency virus 1: borano-3TCTP (alpha-Boranophosphate nucleoside analogs enhance 38fold the binding of Mg2+ ions to the active site of the enzyme-DNA-dNTP complex and alleviate the requirement of critical amino acids involved in phosphodiester bond formation) [Deval 2005]; borano-dTTP (100fold decrease in polymerase activity caused by the R72A substitution is restored to wild-type levels using borano-dTTP. alpha-Boranophosphate nucleoside analogs enhance 38fold the binding of Mg2+ ions to the active site of the enzyme-DNA-dNTP complex and alleviate the requirement of critical amino acids involved in phosphodiester bond formation) [Deval 2005]
Inhibitors (-) in Human immunodeficiency virus 1: the anti-HIV-1 effect of glycyrrhetinic acid may be involved in the selective inhibition of the human casein kinase II mediated stimulation of HIV-1 RT at the cellular level [Harada 1998]; 3'-Azido-2',3'-dideoxythymidine 5'-triphosphate (inhibits the enzyme from the group M strain BH10 isolate and the enzyme from the Spanish HIV-1 group O isolate) [Quinones-Mateu 1997]; ddTTP (inhibits the enzyme from the group M strain BH10 isolate and the enzyme from the Spanish HIV-1 group O isolate) [Quinones-Mateu 1997]; loviride (IC50: 0.0082-0.16 mM, depending on the substrate used.The enzyme from the group M strain BH10 isolate is sensitive. The enzyme from the Spanish HIV-1 group O isolate shows high-level resistance with IC50 above 0.2 mM) [Quinones-Mateu 1997]; nevirapine (the enzyme from the group M strain BH10 isolate is sensitive, the enzyme from the Spanish HIV-1 group O isolate shows high-level resistance with IC50 above 0.2 mM) [Quinones-Mateu 1997]; 1-[2',5'-bis-O-(t-butyldimethylsilyl)beta-D-ribofuranosyl]-3'-spiro-5''-(4''amino-1'',2''-oxathiole-2'',2''-dioxide)-3-ethylthymine [Arion 1996]; 9-aminonevirapine [Arion 1996]; morpholinocytosine triphosphate [Lebedeva 2005]; N2-benzylguanine (the enzyme is strongly blocked, ethyl or larger groups cause preferential misincorporation and strong blockage of replicative polymerase activity) [Choi 2004]; N2-ethylguanine (the enzyme is strongly blocked, ethyl or larger groups cause preferential misincorporation and strong blockage of replicative polymerase activity) [Choi 2004]; N2-isobutylguanine (the enzyme is strongly blocked, ethyl or larger groups cause preferential misincorporation and strong blockage of replicative polymerase activity) [Choi 2004]; N2-methyl(9-anthracenyl)guanine (the enzyme is strongly blocked, ethyl or larger groups cause preferential misincorporation and strong blockage of replicative polymerase activity) [Choi 2004]; 2-naphthalenesulfonic acid (in the ternary enzyme-DNA-inhibitor complex, incorporation of the next nucleotide onto the primer is blocked. KM-1 can bind to the enzyme in both the absence and presence of DNA but weakens the affinity for DNA 140fold so that it favors DNA dissociation. KM-1 distorts enzyme conformation and misaligns DNA at the active site) [Wang 2004]; (+)-Calanolide A [El Safadi 2007]; 2',3'-dideoxycytidine [El Safadi 2007, Agarwal 2012]; 2',3'-dideoxyinosine [El Safadi 2007]; 3'-azido-3'-deoxythymidine [El Safadi 2007, Agarwal 2012]

Enzyme: EC 2.7.7.49: RNA-directed DNA polymerase.
Class: Transferases > Transferring phosphorus-containing groups > Nucleotidyltransferases
Synonyms: CS5 pol, DNA nucleotidyltransferase (RNA-directed), DNA polymerase, DNA polymerase I, FeLV RT, FIV RT, FV Pol, FV reverse transcriptase, Gag-Pol, HBV-pol, HIV reverse transcriptase, HIV-1 M RT, HIV-1 O RT, HIV-1 R, HIV-1 reverse transcriptase, HIV-1 RT, HIV-reverse transcriptase, HIV-RT, human hepatitis B virus polymerase, human immunodeficiency virus type 1 reverse transcriptase, iScript enzyme, K4 polymerase, K4PolI, M-MuLV reverse transcriptase, MMLV RT, Moloney Murine leukemia virus reverse transcriptase, Moloney murine leukemia virus RT, MoMLV RT, More, MuLV RT, MX162-RT, MX65-RT, nucleoside reverse transcriptase, nucleotidyltransferase, deoxyribonucleate, RNA-dependent, p66 RT, P72, PFV RT, Pol, polymerase/reverse transcriptase, prototype foamy virus reverse transcriptase, R2-RT, reverse transcriptase, reverse transcriptase/RNA dependent DNA polymerase, reverse-transcriptase, revertase, RNA dependent DNA polymerase, RNA revertase, RNA-dependent DNA polymerase, RNA-instructed DNA polymerase, RT, SFV RT, simian foamy virus reverse transcriptase, SS RT, SuperScript I reverse transcriptase, Superscript II, SUPERSCRIPT II reverse transcriptase, T. Z05 pol, telomerase, telomerase catalytic subunit, telomerase reverse transcriptase, TERT, Tgo-Pol, xenotropic murine leukemia virus-related virus reverse transcriptase, XMRV RT
Protein in Human immunodeficiency virus 1: HIV-1 [Bebenek 1993]; Escherichia coli BL21 transfected with pET 21a(+)/HIV-1 PR-RT [Harada 1998]; studied in [Quinones-Mateu 1997, Arion 1996, Kerr 1997, Cases-Gonzalez 2005, Jamburuthugoda 2005, Ignatov 2005, Lebedeva 2005, Victorova 1999, Choi 2004, Deval 2004, Wang 2004, Deval 2005, Matamoros 2005, Radzio 2005, El Safadi 2007, Hang 2007, Klarmann 2007, Jamburuthugoda 2006, Held 2006, Goldschmidt 2006, Affandi 2008, Aquino-Garcia 2008, Artan 2008, Boojamra 2008, Antunes 2008]; studied in [Anderson 2008a, Behrens 2008, Borras-Blasco 2008, Almerico 2008, Anderson 2008b, Lee 2008, Basu 2008, Abbink 2008, Esposito 2011, Lu 2010, Ma 2013, Kim 2012, Agarwal 2012, Kirby 2011, Oz-Gleenberg 2012, Kennedy 2010, Marko 2013, Kennedy-Smith 2010, Cheng 2011, Herman 2012, Kirmizialtin 2012, Muchiri 2013, Rajotte 2013, Nguyen 2015, Herman 2013]; studied in [Lee 2015, Lenzi 2015, BRENDA reference 738778, Permanasari 2015, Chaves Valadao 2015, Stanton 2016, De Wit 2019, Kang 2019]; gag-pol (P03366) [Kaushik 1997, Nissley 2007, Bauman 2008]; gag-pol (P04585) [Herschhorn 2007]; gag-pol (O12158) [Arora 2008]; subtype B [Baldanti 2008]; group O and M virus, Group O infection is restricted to Cameroon and neighboring countries in West Central Africa, while Group M infection is spread all over the world [Konishi 2013]; pol (Q8Q2U5), pol (Q8Q2V9) (subtype B; pol (Q8Q2U5): subtype C; pol (Q8Q2V9): subtype C) [Xu 2010]; group M subtype B, isolate HXB2 [Wang 2020]; gag-pol (P03366) (group M subtype B, isolate BH10) [Miller 2016]

References:
[Bebenek 1993] Bebenek, K.; Kunkel, T.A. The fidelity of retroviral reverse transcriptases (1993), Cold Spring Harbor Monogr. Ser., 23, 85-102.
[Harada 1998] Harada, S.; Maekawa, T.; Haneda, E.; Morikawa, Y.; Nagata, N.; Ohtsuki, K. Biochemical characterization of recombinant HIV-1 reverse transcriptase (rRT) as a glycyrrhizin-binding protein and the CK-II-mediated stimulation of rRT activity potently inhibited by glycyrrhetinic acid derivative (1998), Biol. Pharm. Bull., 21, 1282-1285.
[Quinones-Mateu 1997] Quinones-Mateu, M.E.; Soriano, V.; Domingo, E.; Menendez-Arias, L. Characterization of the reverse transcriptase of a human immunodeficiency virus type 1 group O isolate (1997), Virology, 236, 364-373.
[Arion 1996] Arion, D.; Fletcher, R.S.; Borkow, G.; Camarasa, M.J.; Balzarini, J.; Dmitrienko, G.I.; Parniak, M.A. Differences in the inhibition of human immunodeficiency virus type 1 reverse transcriptase DNA polymerase activity by analogs of nevirapine and 2',5'-bis-o-(tert-butyldimethylsilyl)-3'-spiro-5"-(4"-amino-1",2"-oxathiole-2",2"-dioxide)(TSAO) (1996), Mol. Pharmacol., 50, 1057-1064.
[Kaushik 1997] Kaushik, N.; Harris, D.; Rege, N.; Modak, M.J.; Yadav, P.N.S.; Pandey, V.N. Role of glutamine 151 of human immunodeficiency virus type-1 reverse transcriptase in RNA-directed DNA synthesis (1997), Biochemistry, 36, 14430-14438.
[Kerr 1997] Kerr, S.G.; Anderson, K.S. Pre-steady-state kinetic characterization of wild type and 3'-azido-3'-deoxythymidine (AZT) resistant human immunodeficiency virus type 1 reverse transcriptase: implication of RNA directed DNA polymerization in the mechanism of AZT resistance (1997), Biochemistry, 36, 14064-14070.
[Cases-Gonzalez 2005] Cases-Gonzalez, C.E.; Menendez-Arias, L. Nucleotide specificity of HIV-1 reverse transcriptases with amino acid substitutions affecting Ala-114 (2005), Biochem. J., 387, 221-229.
[Jamburuthugoda 2005] Jamburuthugoda, V.K.; Guo, D.; Wedekind, J.E.; Kim, B. Kinetic evidence for interaction of Human immunodeficiency virus type 1 reverse transcriptase with the 3'-OH of the incoming dTTP substrate (2005), Biochemistry, 44, 10635-10643.
[Ignatov 2005] Ignatov, M.E.; Berdis, A.J.; Le Grice, S.F.J.; Barkley, M.D. Attenuation of DNA replication by HIV-1 reverse transcriptase near the central termination sequence (2005), Biochemistry, 44, 5346-5356.
[Lebedeva 2005] Lebedeva, N.A.; Seredina, T.A.; Silnikov, V.N.; Abramova, T.V.; Levina, A.S.; Khodyreva, S.N.; Rechkunova, N.I.; Lavrik, O.I. Analysis of interactions of DNA polymerase beta and reverse transcriptases of human immunodeficiency and mouse leukemia viruses with dNTP analogs containing a modified sugar residue (2005), Biochemistry, 70, 1-7.
[Victorova 1999] Victorova, L.; Sosunov, V.; Skoblov, A.; Shipytsin, A.; Krayevsky, A. New substrates of DNA polymerases (1999), FEBS Lett., 453, 6-10.
[Choi 2004] Choi, J.Y.; Guengerich, F.P. Analysis of the effect of bulk at N2-alkylguanine DNA adducts on catalytic efficiency and fidelity of the processive DNA polymerases bacteriophage T7 exonuclease- and HIV-1 reverse transcriptase (2004), J. Biol. Chem., 279, 19217-19229.
[Deval 2004] Deval, J.; Navarro, J.M.; Selmi, B.; Courcambeck, J.; Boretto, J.; Halfon, P.; Garrido-Urbani, S.; Sire, J.; Canard, B. A loss of viral replicative capacity correlates with altered DNA polymerization kinetics by the human immunodeficiency virus reverse transcriptase bearing the K65R and L74V dideoxynucleoside resistance substitutions (2004), J. Biol. Chem., 279, 25489-25496.
[Wang 2004] Wang, L.Z.; Kenyon, G.L.; Johnson, K.A. Novel mechanism of inhibition of HIV-1 reverse transcriptase by a new non-nucleoside analog, KM-1 (2004), J. Biol. Chem., 279, 38424-38432.
[Deval 2005] Deval, J.; Alvarez, K.; Selmi, B.; Bermond, M.; Boretto, J.; Guerreiro, C.; Mulard, L.; Canard, B. Mechanistic insights into the suppression of drug resistance by human immunodeficiency virus type 1 reverse transcriptase using alpha-boranophosphate nucleoside analogs (2005), J. Biol. Chem., 280, 3838-3846.
[Matamoros 2005] Matamoros, T.; Deval, J.; Guerreiro, C.; Mulard, L.; Canard, B.; Menendez-Arias, L. Suppression of multidrug-resistant HIV-1 reverse transcriptase primer unblocking activity by alpha-phosphate-modified thymidine analogues (2005), J. Mol. Biol., 349, 451-463.
[Radzio 2005] Radzio, J.; Sluis-Cremer, N. Stereo-selectivity of HIV-1 reverse transcriptase toward isomers of thymidine-5'-O-1-thiotriphosphate (2005), Protein Sci., 14, 1929-1933.
[El Safadi 2007] El Safadi, Y.; Vivet-Boudou, V.; Marquet, R. HIV-1 reverse transcriptase inhibitors (2007), Appl. Microbiol. Biotechnol., 75, 723-737.
[Hang 2007] Hang, J.Q.; Li, Y.; Yang, Y.; Cammack, N.; Mirzadegan, T.; Klumpp, K. Substrate-dependent inhibition or stimulation of HIV RNase H activity by non-nucleoside reverse transcriptase inhibitors (NNRTIs) (2007), Biochem. Biophys. Res. Commun., 352, 341-350.
[Nissley 2007] Nissley, D.V.; Radzio, J.; Ambrose, Z.; Sheen, C.W.; Hamamouch, N.; Moore, K.L.; Tachedjian, G.; Sluis-Cremer, N. Characterization of novel non-nucleoside reverse transcriptase (RT) inhibitor resistance mutations at residues 132 and 135 in the 51 kDa subunit of HIV-1 RT (2007), Biochem. J., 404, 151-157.
[Klarmann 2007] Klarmann, G.J.; Eisenhauer, B.M.; Zhang, Y.; Gotte, M.; Pata, J.D.; Chatterjee, D.K.; Hecht, S.M.; Le Grice, S.F. Investigating the "steric gate" of human immunodeficiency virus type 1 (HIV-1) reverse transcriptase by targeted insertion of unnatural amino acids (2007), Biochemistry, 46, 2118-2126.
[Jamburuthugoda 2006] Jamburuthugoda, V.K.; Chugh, P.; Kim, B. Modification of human immunodeficiency virus type 1 reverse transcriptase to target cells with elevated cellular dNTP concentrations (2006), J. Biol. Chem., 281, 13388-13395.
[Held 2006] Held, D.M.; Kissel, J.D.; Saran, D.; Michalowski, D.; Burke, D.H. Differential susceptibility of HIV-1 reverse transcriptase to inhibition by RNA aptamers in enzymatic reactions monitoring specific steps during genome replication (2006), J. Biol. Chem., 281, 25712-25722.
[Herschhorn 2007] Herschhorn, A.; Lerman, L.; Weitman, M.; Gleenberg, I.O.; Nudelman, A.; Hizi, A. De novo parallel design, synthesis and evaluation of inhibitors against the reverse transcriptase of human immunodeficiency virus type-1 and drug-resistant variants (2007), J. Med. Chem., 50, 2370-2384.
[Goldschmidt 2006] Goldschmidt, V.; Didierjean, J.; Ehresmann, B.; Ehresmann, C.; Isel, C.; Marquet, R. Mg2+ dependency of HIV-1 reverse transcription, inhibition by nucleoside analogues and resistance (2006), Nucleic Acids Res., 34, 42-52.
[Arora 2008] Arora, S.K.; Gupta, S.; Toor, J.S.; Singla, A. Drug resistance-associated genotypic alterations in the pol gene of HIV type 1 isolates in ART-naive individuals in North India (2008), AIDS Res. Hum. Retroviruses, 24, 125-130.
[Affandi 2008] Affandi, J.S.; Price, P.; Imran, D.; Yunihastuti, E.; Djauzi, S.; Cherry, C.L. Can we predict neuropathy risk before stavudine prescription in a resource-limited setting? (2008), AIDS Res. Hum. Retroviruses, 24, 1281-1284.
[Aquino-Garcia 2008] Aquino-Garcia, S.I.; Rivas, M.A.; Ceballos-Salobrena, A.; Acosta-Gio, A.E.; Gaitan-Cepeda, L.A. Short communication: oral lesions in HIV/AIDS patients undergoing HAART including efavirenz (2008), AIDS Res. Hum. Retroviruses, 24, 815-820.
[Artan 2008] Artan, M.; Li, Y.; Karadeniz, F.; Lee, S.H.; Kim, M.M.; Kim, S.K. Anti-HIV-1 activity of phloroglucinol derivative, 6,6-bieckol, from Ecklonia cava (2008), Bioorg. Med. Chem., 16, 7921-7926.
[Boojamra 2008] Boojamra, C.G.; Mackman, R.L.; Markevitch, D.Y.; Prasad, V.; Ray, A.S.; Douglas, J.; Grant, D.; Kim, C.U.; Cihlar, T. Synthesis and anti-HIV activity of GS-9148 (2-Fd4AP), a novel nucleoside phosphonate HIV reverse transcriptase inhibitor (2008), Bioorg. Med. Chem. Lett., 18, 1120-1123.
[Antunes 2008] Antunes, A.M.; Duarte, M.P.; Santos, P.P.; Gamboa da Costa, G.; Heinze, T.M.; Beland, F.A.; Marques, M.M. Synthesis and characterization of DNA adducts from the HIV reverse transcriptase inhibitor nevirapine (2008), Chem. Res. Toxicol., 21, 1443-1456.
[Anderson 2008a] Anderson, A.M.; Lennox, J.L. Antiretroviral therapy: when to start and which drugs to use (2008), Curr. Infect. Dis. Rep., 10, 332-339.
[Behrens 2008] Behrens, G.M. Treatment options for lipodystrophy in HIV-positive patients (2008), Expert. Opin. Pharmacother., 9, 39-52.
[Borras-Blasco 2008] Borras-Blasco, J.; Navarro-Ruiz, A.; Borras, C.; Castera, E. Adverse cutaneous reactions associated with the newest antiretroviral drugs in patients with human immunodeficiency virus infection (2008), J. Antimicrob. Chemother., 62, 879-888.
[Almerico 2008] Almerico, A.M.; Tutone, M.; Lauria, A. Docking and multivariate methods to explore HIV-1 drug-resistance: a comparative analysis (2008), J. Comput. Aided Mol. Des., 22, 287-297.
[Baldanti 2008] Baldanti, F.; Paolucci, S.; Ravasi, G.; Maccabruni, A.; Moriggia, A.; Barbarini, G.; Maserati, R. Changes in circulation of B and non-B HIV strains: spotlight on a reference centre for infectious diseases in Northern Italy (2008), J. Med. Virol., 80, 947-952.
[Anderson 2008b] Anderson, J.L.; Campbell, E.M.; Figueiredo, A.; Hope, T.J. Heat shock perturbs TRIM5alpha restriction of human immunodeficiency virus type 1 (2008), J. Virol., 82, 2575-2579.
[Bauman 2008] Bauman, J.D.; Das, K.; Ho, W.C.; Baweja, M.; Himmel, D.M.; Clark, A.D.; Oren, D.A.; Boyer, P.L.; Hughes, S.H.; Shatkin, A.J.; Arnold, E. Crystal engineering of HIV-1 reverse transcriptase for structure-based drug design (2008), Nucleic Acids Res., 36, 5083-5092.
[Lee 2008] Lee, J.S.; Hattori, M.; Kim, J. Inhibition of HIV-1 protease and RNase H of HIV-1 reverse transcriptase activities by long chain phenols from the sarcotestas of Ginkgo biloba (2008), Planta Med., 74, 532-534.
[Basu 2008] Basu, V.P.; Song, M.; Gao, L.; Rigby, S.T.; Hanson, M.N.; Bambara, R.A. Strand transfer events during HIV-1 reverse transcription (2008), Virus Res., 134, 19-38.
[Abbink 2008] Abbink, T.E.; Berkhout, B. HIV-1 reverse transcription initiation: a potential target for novel antivirals? (2008), Virus Res., 134, 4-18.
[Esposito 2011] Esposito, F.; Kharlamova, T.; Distinto, S.; Zinzula, L.; Cheng, Y.C.; Dutschman, G.; Floris, G.; Markt, P.; Corona, A.; Tramontano, E. Alizarine derivatives as new dual inhibitors of the HIV-1 reverse transcriptase-associated DNA polymerase and RNase H activities effective also on the RNase H activity of non-nucleoside resistant reverse transcriptases (2011), FEBS J., 278, 1444-1457.
[Lu 2010] Lu, M.; Ngo, W.; Mei, Y.; Munshi, V.; Burlein, C.; Loughran, M.; Williams, P.; Hazuda, D.; Miller, M.; Grobler, J.; Diamond, T.; Lai, M. Purification of untagged HIV-1 reverse transcriptase by affinity chromatography (2010), Protein Expr. Purif., 71, 231-239.
[Ma 2013] Ma, X.; Liu, D.; Tang, H.; Wang, Y.; Wu, T.; Li, Y.; Yang, J.; Yang, J.; Sun, S.; Zhang, F. Purification and characterization of a novel antifungal protein with antiproliferation and anti-HIV-1 reverse transcriptase activities from Peganum harmala seeds (2013), Acta Biochim. Biophys. Sin. (Shanghai), 45, 87-94.
[Konishi 2013] Konishi, A.; Shinomura, M.; Yasukawa, K. Enzymatic characterization of human immunodeficiency virus type 1 reverse transcriptase for use in cDNA synthesis (2013), Appl. Biochem. Biotechnol., 169, 77-87.
[Kim 2012] Kim, J.; Wang, L.; Li, Y.; Becnel, K.D.; Frey, K.M.; Garforth, S.J.; Prasad, V.R.; Schinazi, R.F.; Liotta, D.C.; Anderson, K.S. Pre-steady state kinetic analysis of cyclobutyl derivatives of 2-deoxyadenosine 5-triphosphate as inhibitors of HIV-1 reverse transcriptase (2012), Bioorg. Med. Chem. Lett., 22, 4064-4067.
[Agarwal 2012] Agarwal, H.K.; Buckheit, K.W.; Buckheit, R.W.; Parang, K. Synthesis and anti-HIV activities of symmetrical dicarboxylate esters of dinucleoside reverse transcriptase inhibitors (2012), Bioorg. Med. Chem. Lett., 22, 5451-5454.
[Kirby 2011] Kirby, K.A.; Singh, K.; Michailidis, E.; Marchand, B.; Kodama, E.N.; Ashida, N.; Mitsuya, H.; Parniak, M.A.; Sarafianos, S.G. The sugar ring conformation of 4-ethynyl-2-fluoro-2-deoxyadenosine and its recognition by the polymerase active site of HIV reverse transcriptase (2011), Cell. Mol. Biol. (Noisy-le-grand), 57, 40-46.
[Oz-Gleenberg 2012] Oz-Gleenberg, I.; Herzig, E.; Voronin, N.; Hizi, A. Substrate variations that affect the nucleic acid clamp activity of reverse transcriptases (2012), FEBS J., 279, 1894-1903.
[Kennedy 2010] Kennedy, E.M.; Gavegnano, C.; Nguyen, L.; Slater, R.; Lucas, A.; Fromentin, E.; Schinazi, R.F.; Kim, B. Ribonucleoside triphosphates as substrate of human immunodeficiency virus type 1 reverse transcriptase in human macrophages (2010), J. Biol. Chem., 285, 39380-39391.
[Marko 2013] Marko, R.A.; Liu, H.W.; Ablenas, C.J.; Ehteshami, M.; Goette, M.; Cosa, G. Binding kinetics and affinities of heterodimeric versus homodimeric HIV-1 reverse transcriptase on DNA-DNA substrates at the single-molecule level (2013), J. Phys. Chem. B, 117, 4560-4567.
[Kennedy-Smith 2010] Kennedy-Smith, J.; Arora, N.; Billedeau, J.; Fretland, J.; Hang, J.; Heilek, G.; Harris, S.; Hirschfeld, D.; Javanbakht, H.; Li, Y.; Liang, W.; Roetz, R.; Smith, M.; Su, G.; Suh, J.; Villasenor, A.; Wu, J.; Yasuda, D.; Klumpp, K.; Sweeney, Z. Synthesis and biological activity of new pyridone diaryl ether non-nucleoside inhibitors of HIV-1 reverse transcriptase (2010), MedChemComm, 1, 79-83.
[Cheng 2011] Cheng, P.; Gu, Q.; Liu, W.; Zou, J.F.; Ou, Y.Y.; Luo, Z.Y.; Zeng, J.G. Synthesis of quinolin-2-one alkaloid derivatives and their inhibitory activities against HIV-1 reverse transcriptase (2011), Molecules, 16, 7649-7661.
[Herman 2012] Herman, B.D.; Schinazi, R.F.; Zhang, H.W.; Nettles, J.H.; Stanton, R.; Detorio, M.; Obikhod, A.; Pradere, U.; Coats, S.J.; Mellors, J.W.; Sluis-Cremer, N. Substrate mimicry: HIV-1 reverse transcriptase recognizes 6-modified-3'-azido-2',3'-dideoxyguanosine-5'-triphosphates as adenosine analogs (2012), Nucleic Acids Res., 40, 381-390.
[Xu 2010] Xu, H.T.; Quan, Y.; Asahchop, E.; Oliveira, M.; Moisi, D.; Wainberg, M.A. Comparative biochemical analysis of recombinant reverse transcriptase enzymes of HIV-1 subtype B and subtype C (2010), Retrovirology, 7, 80.
[Kirmizialtin 2012] Kirmizialtin, S.; Nguyen, V.; Johnson, K.; Elber, R. How conformational dynamics of DNA polymerase select correct substrates: experiments and simulations (2012), Structure, 20, 618-627.
[Muchiri 2013] Muchiri, J.M.; Li, D.; Dykes, C.; Bambara, R.A. Efavirenz stimulates HIV-1 reverse transcriptase RNase H activity by a mechanism involving increased substrate binding and secondary cleavage activity (2013), Biochemistry, 52, 4981-4990.
[Rajotte 2013] Rajotte, D.; Tremblay, S.; Pelletier, A.; Salois, P.; Bourgon, L.; Coulombe, R.; Mason, S.; Lamorte, L.; Sturino, C.F.; Bethell, R. Identification and characterization of a novel HIV-1 nucleotide-competing reverse transcriptase inhibitor series (2013), Antimicrob. Agents Chemother., 57, 2712-2718.
[Nguyen 2015] Nguyen, L.A.; Domaoal, R.A.; Kennedy, E.M.; Kim, D.H.; Schinazi, R.F.; Kim, B. Pre-steady state kinetic analysis of HIV-1 reverse transcriptase for non-canonical ribonucleoside triphosphate incorporation and DNA synthesis from ribonucleoside-containing DNA template (2015), Antiviral Res., 115, 75-82.
[Herman 2013] Herman, B.D.; Sluis-Cremer, N. Transient kinetic analyses of the ribonuclease H cleavage activity of HIV-1 reverse transcriptase in complex with efavirenz and/or a beta-thujaplicinol analogue (2013), Biochem. J., 455, 179-184.
[Lee 2015] Lee, W.G.; Frey, K.M.; Gallardo-Macias, R.; Spasov, K.A.; Chan, A.H.; Anderson, K.S.; Jorgensen, W.L. Discovery and crystallography of bicyclic arylaminoazines as potent inhibitors of HIV-1 reverse transcriptase (2015), Bioorg. Med. Chem. Lett., 25, 4824-4827.
[Lenzi 2015] Lenzi, G.M.; Domaoal, R.A.; Kim, D.H.; Schinazi, R.F.; Kim, B. Mechanistic and kinetic differences between reverse transcriptases of Vpx coding and non-coding lentiviruses (2015), J. Biol. Chem., 290, 30078-30086.
[BRENDA reference 738778] BRENDA reference 738778 
[Permanasari 2015] Permanasari, E.D.; Yasukawa, K.; Kanaya, S. Enzymatic activities of RNase H domains of HIV-1 reverse transcriptase with substrate binding domains of bacterial RNases H1 and H2 (2015), Mol. Biotechnol., 57, 526-538.
[Chaves Valadao 2015] Chaves Valadao, A.L.; Abreu, C.M.; Dias, J.Z.; Arantes, P.; Verli, H.; Tanuri, A.; de Aguiar, R.S. Natural plant alkaloid (emetine) inhibits HIV-1 replication by interfering with reverse transcriptase activity (2015), Molecules, 20, 11474-11489.
[Stanton 2016] Stanton, R.A.; Lu, X.; Detorio, M.; Montero, C.; Hammond, E.T.; Ehteshami, M.; Domaoal, R.A.; Nettles, J.H.; Feraud, M.; Schinazi, R.F. Discovery, characterization, and lead optimization of 7-azaindole non-nucleoside HIV-1 reverse transcriptase inhibitors (2016), Bioorg. Med. Chem. Lett., 26, 4101-4105 .
[De Wit 2019] De Wit, F.; Pillalamarri, S.R.; Sebastian-Martin, A.; Venkatesham, A.; Van Aerschot, A.; Debyser, Z. Design of reverse transcriptase-specific nucleosides to visualize early steps of HIV-1 replication by click labeling (2019), J. Biol. Chem., 294, 11863-11875 .
[Kang 2019] Kang, D.; Zhang, H.; Wang, Z.; Zhao, T.; Ginex, T.; Luque, F.J.; Yang, Y.; Wu, G.; Feng, D.; Wei, F.; Zhang, J.; De Clercq, E.; Pannecouque, C.; Chen, C.H.; Lee, K.H.; Murugan, N.A.; Steitz, T.A.; Zhan, P.; Liu, X. Identification of dihydrofuro[3,4-d]pyrimidine derivatives as novel HIV-1 non-nucleoside reverse transcriptase inhibitors with promising antiviral activities and desirable physicochemical properties (2019), J. Med. Chem., 62, 1484-1501 .
[Wang 2020] Wang, H.; Huang, N.; Dangerfield, T.; Johnson, K.A.; Gao, J.; Elber, R. Exploring the reaction mechanism of HIV reverse transcriptase with a nucleotide substrate (2020), J. Phys. Chem. B, 124, 4270-4283 .
[Miller 2016] Miller, M.; Tuske, S.; Das, K.; DeStefano, J.; Arnold, E. Structure of HIV-1 reverse transcriptase bound to a novel 38-mer hairpin template-primer DNA aptamer (2016), Protein Sci., 25, 46-55 .